EC 3.1.26.9: ribonuclease [poly-(U)-specific]

Reaction catalysed:
- Endonucleolytic cleavage of poly(U) to fragments terminated by 3'-hydroxy and 5'-phosphate groups
Comments:
- Forms oligonucleotides with chain length 6-12.
Class: Hydrolases (EC 3.-.-.-) > Acting on ester bonds (EC 3.1.-.-) > Endoribonucleases producing 5'-phosphomonoesters (EC 3.1.26.-)
